Organism: Salmonella agona (strain SL483)

Sub-pathway: 5-amino-1-(5-phospho-D-ribosyl)imidazole-4-carboxamide from 5-amino-1-(5-phospho-D-ribosyl)imidazole-4-carboxylate
Step 1 of 2: Phosphoribosylaminoimidazole-succinocarboxamide synthase, gene purC (SeAg_B2632), UniProt B5F0L3, EC 6.3.2.6
  5-amino-1-(5-phospho-D-ribosyl)imidazole-4-carboxylate + L-aspartate + ATP = (2S)-2-[5-amino-1-(5-phospho-beta-D-ribosyl)imidazole-4-carboxamido]succinate + ADP + phosphate + 2 H(+) [RHEA:22628]
  Evidence for the pathway: by sequence model

Sub-pathway: 5-formamido-1-(5-phospho-D-ribosyl)imidazole-4-carboxamide from 5-amino-1-(5-phospho-D-ribosyl)imidazole-4-carboxamide (10-formyl THF route)
Step 1 of 1: Bifunctional purine biosynthesis protein PurH, gene purH (SeAg_B4420), UniProt B5F1I9, EC 2.1.2.3, 3.5.4.10
  (6R)-10-formyltetrahydrofolate + 5-amino-1-(5-phospho-beta-D-ribosyl)imidazole-4-carboxamide = 5-formamido-1-(5-phospho-D-ribosyl)imidazole-4-carboxamide + (6S)-5,6,7,8-tetrahydrofolate [RHEA:22192]
  IMP + H2O = 5-formamido-1-(5-phospho-D-ribosyl)imidazole-4-carboxamide [RHEA:18445]
  Evidence for the pathway: by sequence model

Sub-pathway: IMP from 5-formamido-1-(5-phospho-D-ribosyl)imidazole-4-carboxamide
Step 1 of 1: Bifunctional purine biosynthesis protein PurH, gene purH (SeAg_B4420), UniProt B5F1I9, EC 2.1.2.3, 3.5.4.10
  (6R)-10-formyltetrahydrofolate + 5-amino-1-(5-phospho-beta-D-ribosyl)imidazole-4-carboxamide = 5-formamido-1-(5-phospho-D-ribosyl)imidazole-4-carboxamide + (6S)-5,6,7,8-tetrahydrofolate [RHEA:22192]
  IMP + H2O = 5-formamido-1-(5-phospho-D-ribosyl)imidazole-4-carboxamide [RHEA:18445]
  Evidence for the pathway: by sequence model

Pathway: IMP biosynthesis via de novo pathway (purine metabolism) in Salmonella agona (strain SL483).
